Organism: Homo sapiens
Category: Metabolic

Description
Metabolites of Template3MB4 are predicted with biotransformer.

Proteins
Cytochrome P450 3A4 (CYP3A4, P08684)

Compounds and other labels in the diagram
Linezolid; Liver

References
PMID 35536252, PMID 11181494, PMID 3460094, PMID 3267210

Pathway: Linezolid Predicted Metabolism Pathway (SMP0174750, PW176428)